Organism: Brucella suis (strain ATCC 23445 / NCTC 10510)

Sub-pathway: pyridoxal 5'-phosphate from pyridoxamine 5'-phosphate
Step 1 of 1: Pyridoxine/pyridoxamine 5'-phosphate oxidase, gene pdxH (BSUIS_A0442), UniProt B0CKA2, EC 1.4.3.5
  pyridoxamine 5'-phosphate + O2 + H2O = pyridoxal 5'-phosphate + H2O2 + NH4(+) [RHEA:15817]
  pyridoxine 5'-phosphate + O2 = pyridoxal 5'-phosphate + H2O2 [RHEA:15149]
  Cofactors: FMN
  Function: Catalyzes the oxidation of either pyridoxine 5'-phosphate (PNP) or pyridoxamine 5'-phosphate (PMP) into pyridoxal 5'-phosphate (PLP).
  Evidence for the pathway: by sequence model

Sub-pathway: pyridoxal 5'-phosphate from pyridoxine 5'-phosphate
Step 1 of 1: Pyridoxine/pyridoxamine 5'-phosphate oxidase, gene pdxH (BSUIS_A0442), UniProt B0CKA2, EC 1.4.3.5
  pyridoxamine 5'-phosphate + O2 + H2O = pyridoxal 5'-phosphate + H2O2 + NH4(+) [RHEA:15817]
  pyridoxine 5'-phosphate + O2 = pyridoxal 5'-phosphate + H2O2 [RHEA:15149]
  Cofactors: FMN
  Function: Catalyzes the oxidation of either pyridoxine 5'-phosphate (PNP) or pyridoxamine 5'-phosphate (PMP) into pyridoxal 5'-phosphate (PLP).
  Evidence for the pathway: by sequence model

Pathway: pyridoxal 5'-phosphate salvage (cofactor metabolism) in Brucella suis (strain ATCC 23445 / NCTC 10510).
